hsa-miR-6803-3p
Homo sapiens, miRTarBase

Content: experimentally tested microRNA to target interactions; genes are those of the organism named

Weak evidence from HITS-CLIP, PMID 19536157 (6):
- PTPRF (protein tyrosine phosphatase receptor type F)
- PXDC1 (PX domain containing 1)
- CAVIN1 (caveolae associated protein 1)
- PTCD1 (pentatricopeptide repeat domain 1)
- ATP5MF-PTCD1 (ATP5MF-PTCD1 readthrough)
- CACNB1 (calcium voltage-gated channel auxiliary subunit beta 1)

Weak evidence from HITS-CLIP, PMID 23824327 (3):
- HOXB6 (homeobox B6)
- RRM2 (ribonucleotide reductase regulatory subunit M2)
- ZNF483 (zinc finger protein 483)

Weak evidence from PAR-CLIP, PMID 21572407 (1):
EGLN3

Weak evidence from PAR-CLIP, PMID 23592263 (2):
HCN2, PPM1F

Weak evidence from PAR-CLIP, PMID 26701625 (3):
- DOHH (deoxyhypusine hydroxylase)
- EFNB1 (ephrin B1)
- RGP1 (RGP1 partner of RAB6A GEF complex)

Weak evidence from PAR-CLIP, PMID 27292025 (1):
- CDKN1A (cyclin dependent kinase inhibitor 1A)
